Pathway: L-proline degradation into L-glutamate
Organism: Salmonella typhimurium (strain LT2 / SGSC1412 / ATCC 700720)

Class: Amino-acid degradation

Sub-pathway: L-glutamate from L-proline
Step 1 of 2: Bifunctional protein PutA, gene putA (STM1124), UniProt P10503, EC 1.5.5.2, 1.2.1.88
  L-proline + a quinone = (S)-1-pyrroline-5-carboxylate + a quinol + H(+) [RHEA:23784] PMID:6270100
  L-glutamate 5-semialdehyde + NAD(+) + H2O = L-glutamate + NADH + 2 H(+) [RHEA:30235] PMID:6270100
  Cofactors: FAD
  Location: Cell membrane
  Function: Oxidizes proline to glutamate for use as a carbon and nitrogen source (PubMed:6270100). Also functions as a transcriptional repressor of the put operon (PubMed:1987118).
  Evidence for the pathway: experimental (PMID:6270100)
Step 2 of 2: Bifunctional protein PutA, gene putA (STM1124), UniProt P10503, EC 1.5.5.2, 1.2.1.88
  L-proline + a quinone = (S)-1-pyrroline-5-carboxylate + a quinol + H(+) [RHEA:23784] PMID:6270100
  L-glutamate 5-semialdehyde + NAD(+) + H2O = L-glutamate + NADH + 2 H(+) [RHEA:30235] PMID:6270100
  Cofactors: FAD
  Location: Cell membrane
  Function: Oxidizes proline to glutamate for use as a carbon and nitrogen source (PubMed:6270100). Also functions as a transcriptional repressor of the put operon (PubMed:1987118).
  Evidence for the pathway: experimental (PMID:6270100)
